HIF-1 complex
Type: complex
Organism: Homo sapiens
Identifier: SIGNOR-C418
Members: ARNT, HIF1A

Curated causal relations that act on it:
- Hypoxia (stimulus) up-regulates HIF-1 complex (complex) (indirect).
  Evidence (PMID 27692180; Homo sapiens): Hypoxia-Inducible Factor-1 (HIF-1) is a key transcription factor that regulates gene expression under hypoxic conditions (Semenza, 2012, 2010a). HIF-1 consists of two subunits, HIF-1α and HIF-1β. While HIF-1β protein is constitutively expressed and present in excess, HIF-1α protein has a short half-life
- PK (protein family: PKM, PKLR) up-regulates the activity of HIF-1 complex (complex) by binding.
  Evidence (PMID 21620138; Homo sapiens, HeLa cell; inferred from family member): PKM2 interacts directly with the HIF-1α subunit and promotes transactivation of HIF-1 target genes by enhancing HIF-1 binding and p300 recruitment to hypoxia response elements,
- PKM (Pyruvate kinase PKM) up-regulates the activity of HIF-1 complex (complex) by binding.
  Evidence (PMID 21620138; Homo sapiens, HeLa cell): PKM2 interacts directly with the HIF-1α subunit and promotes transactivation of HIF-1 target genes by enhancing HIF-1 binding and p300 recruitment to hypoxia response elements,
- VHL (von Hippel-Lindau disease tumor suppressor) down-regulates HIF-1 complex (complex) by ubiquitination.
  Evidence (PMID 10944113; Homo sapiens): Here we show that the product of the von hippel-lindau (vhl) tumor suppressor gene mediated ubiquitylation and proteasomal degradation of hif-1 alpha under normoxic conditions via interaction with the core of the oxygen-dependent degradation domain of hif-1 alpha.
- ARNT (Aryl hydrocarbon receptor nuclear translocator) is a component of HIF-1 complex (complex).
  Evidence (PMID 27692180; Homo sapiens): HIF-1 consists of two subunits, HIF-1α and HIF-1β. While HIF-1β protein is constitutively expressed and present in excess, HIF-1α protein has a short half-life
- HIF1A (Hypoxia-inducible factor 1-alpha) is a component of HIF-1 complex (complex).
  Evidence (PMID 27692180; Homo sapiens): HIF-1 consists of two subunits, HIF-1α and HIF-1β. While HIF-1β protein is constitutively expressed and present in excess, HIF-1α protein has a short half-life